Flg22- and D-glucose-biased signaling
Differential regulation of G protein signaling in Arabidopsis through two distinct pathways that internalize AtRGS1. Justin M. Watkins, et al. Sci Signal. ;14(695):eabe4090. PMC8532171, F6

(A) Simple model illustrating the biased signaling output through AtRGS1 leading from flg22 and glucose or metabolite input, and a chart summarizing the origins of endocytosis (CME and SDE), recognition motif and phosphorylation requirements, and individual proteins necessary for glucose- and flg22-induced endocytosis of AtRGS1 where green “yes” indicates a requirement for signaling, red “no” indicates not required, and blue “yes” indicates a requirement with some restrictions. (B) Membrane overview illustrating proposed AtRGS1 microdomain clusters with common RLK neighbors. flg22 (orange circle) binds to FLS2 to initiate signaling through AtRGS1. The mechanism of glucose (blue circle) perception is unknown as indicated by the question marks. After ligand perception, SDE or CME of AtRGS1 occurs to permit downstream signaling. (C) A diagram of the individual components involved in the mechanism of endocytosis initiated by flg22 and glucose or metabolite and the presumed sequence of events. For flg22: (step 1) perception of ligand, (step 2) phosphorylation of AtRGS1 by a RLK, (steps 3 and 4) binding of clathrin complex and/or VPS26 in an unknown order, and (step 5) internalization of AtRGS1. For glucose or metabolite: (Step 1) ligand perception by a RLK or direct interaction with AtRGS1, (step 2) receptor interaction with WNK (for SDE, step 2 indicates immediate endocytosis because other key components of the pathway are unknown), (step 3) phosphorylation of AtRGS1 by WNK, (step 4) binding of clathrin complex to AtRGS1, and (step 5) internalization of AtRGS1. TyrA23 inhibits CME in both pathways, and MβCD inhibits AtRGS1 microdomain formation at the membrane.

Automatic matches of the figure's words to Homo sapiens gene names (unchecked): CLC, FLOT1, BAK1
